MNXR186342: reaction in the MetaNetX namespace

Reaction: a [glycerolipid]-ricinoleate + 2 FERRICYTOCHROME-B5 + H2O = a (9Z)-octadecenoyl-containing glycerolipid + 2 FERROCYTOCHROME-B5 + O2
Not balanced or not checked.
Compounds:
- a [glycerolipid]-ricinoleate (MNXM147409; metacycM:CPD-17396), C18H33O2*, charge 0, SMILES [*]C(=O)CCCCCCC/C=C\C[C@H](O)CCCCCC
- FERRICYTOCHROME-B5 (MNXM726595; seedM:cpd27029), C34H30FeN4O4*, charge -1, SMILES [*][Fe-]123N4C5=CC6=C(C=C)C(C)=C(C=C7C(C)=C(CCC(=O)[O-])C(=[N+]71)[CH+]C1=C(CCC(=O)[O-])C(C)=C(C=C4C(C=C)=C5C)N12)N63
- H2O (WATER; mnx:WATER), H2O, charge 0, SMILES [H]O[H]
- a (9Z)-octadecenoyl-containing glycerolipid (MNXM65474; chebi:88240), C18H33O*, charge 0, SMILES [*]C(=O)CCCCCCC/C=C\CCCCCCCC
- FERROCYTOCHROME-B5 (MNXM726613; seedM:cpd27031), C34H30FeN4O4*, charge -2, SMILES [*][Fe-2]123N4C5=CC6=C(C=C)C(C)=C(C=C7C(C)=C(CCC(=O)[O-])C(=[N+]71)[CH+]C1=C(CCC(=O)[O-])C(C)=C(C=C4C(C=C)=C5C)N12)N63
- O2 (MNXM735438; chebi:15379), O2, charge 0, SMILES O=O

The same reaction in each source database:
- ModelSEED rxn45511: O2 + 2 H+ + 2 FERROCYTOCHROME-B5 + Oleoyl-groups = H2O + 2 FERRICYTOCHROME-B5 + CPD-17396
